CNKSR
Organism: Homo sapiens
Source: UniProt family, family

Members (4):
- CNK3/IPCEF1, CNKSR1, CNKSR2, CNKSR3